Mechanisms of HBV-Induced Hepatocellular Carcinoma
The Mechanisms of HBV-Induced Hepatocellular Carcinoma. Yu Jiang, et al. J Hepatocell Carcinoma. 2021;8:435-450. PMC8147889, F3

HBV is involved in activation of cancer-related signaling pathways. (A) Wnt/β-catenin signalling pathway. HBV can activate Wnt/β-catenin signaling by activating TCF or inhibiting GSK3β; HBx can silence the SFRPs to activate Wnt signaling; HBx promotes the disintegration of the E-cadherin complex with β-catenin; HBsAg can up–regulate the expression of LEF-1. (B) PI3K/AKT signalling pathway. HBx can inhibit PTEN, a suppressor of PIP3; HBx and HBx mutant can activate Akt directly. (C) MAPK/ERK signalling pathway. HBx can activate Ras and ERK directly; HBx can activate ERK by activating Notch signal. (D) Oxidative stress pathways. The structural proteins of HBV, HBx, HBS and HBC, can induce ROS production. ROS has been shown to play a direct promoting role in viral replication and malignant transformation. ROS can activate KEAP1/NRF2/ARE pathway, which plays an important role in resistance to ROS. Lines ending with arrows or bars indicate activating or inhibitory effects respectively.

Candidate Homo sapiens genes, from OCR of the figure and alias matching: CTNNB1, LRP6, LRP5, GRB2, APC, STAT3, CCND1, GAB1, GAB2, IRS1, PDK1, KEAP1, FOXO1, MAF, PTEN
